NFATC4: innate immunity interactions
Curated in InnateDB. Organism: Homo sapiens.

- Complex of 3 interactors (physical interaction; TNF dna). DNase I footprinting, PMID 16027109; electrophoretic mobility shift assay, PMID 16027109
- NFATC4 interacts with BACE1 (physical association; BACE1 dna). chromatin immunoprecipitation assay, epithelial cell, neuroblastoma cell line, PMID 25663301
- NFATC4 interacts with CEBPA (physical association). anti tag coimmunoprecipitation, fibroblast, kidney cell line, PMID 20392859; affinity chromatography technology, PMID 20385772
- NFATC4 interacts with Lpin1 (physical association). anti tag coimmunoprecipitation, fibroblast, kidney cell line, PMID 20392859
- NFATC4 physically interacts with MAPK8 (physical interaction). anti tag coimmunoprecipitation, kidney cell line, PMID 17875713; enzymatic study, PMID 17875713; two hybrid, PMID 17875713
- NFATC4 physically interacts with MAPK9 (physical interaction). anti tag coimmunoprecipitation, kidney cell line, PMID 17875713; enzymatic study, PMID 17875713; two hybrid, PMID 17875713
- Phosphorylation of NFATC4 by MAPK9 (phosphorylation; MAPK9 as enzyme, NFATC4 as enzyme target). in-gel kinase assay, PMID 17875713
- Phosphorylation of NFATC4 by MAPK8 (phosphorylation; MAPK8 as enzyme, NFATC4 as enzyme target). in-gel kinase assay, PMID 17875713